2'-epi-2'-O-acetylthevetin B
Homo sapiens, Comparative Toxicogenomics Database, MeSH C545239

2'-epi-2'-O-acetylthevetin B results in decreased expression of protein:
- CCNB1, CDK1 (PMID 19874809)

2'-epi-2'-O-acetylthevetin B affects the localization of protein:
- AIFM1 (PMID 19874809)

2'-epi-2'-O-acetylthevetin B results in increased activity of protein:
- CASP9 (PMID 19874809)
